Category: Adrenoceptors
Organism: Homo sapiens
Source: scConnect, family

Members (9):
1. ADRA1A, ADRA1B, ADRA1D, ADRA2A, ADRA2B, ADRA2C, ADRB1, ADRB2, ADRB3